Tryptophan synthase (Tryptophan synthase beta chain 2, chloroplastic, TSB2, UniProt P25269)

Organism: Arabidopsis thaliana
EC: 4.2.1.20

Reactions catalysed
Indoleglycerol phosphate => Indole + D-Glyceraldehyde 3-phosphate
L-Serine + Indole => Water + L-Tryptophan

Function
The beta subunit is responsible for the synthesis of L-tryptophan from indole and L-serine.